# Diphyllobothriasis
KEGG disease H01085
Category: Parasitic infectious disease

Diphyllobothriasis is a parasitosis caused by the tapeworms of the genus Diphyllobothrium. It has been known as intestinal parasites of humans for a long time and has shown a reemergence in some countries such as Russia and Japan. The worm is acquired by eating raw or poorly cooked fish including salted or marinated fillets. Many infections with this parasite are reported to be mild or asymptomatic.

Pathogens
- Diphyllobothrium latum
- Diphyllobothrium nihonkaiens
- Diphyllobothrium dendriticum
- Diphyllobothrium ditremum
- Diphyllobothrium pacificum

Classification
- Human diseases in ICD-11 classification > 01 Certain infectious or parasitic diseases > Parasitic diseases > Helminthiases > Diseases due to cestodes > 1F71  Diphyllobothriasis
- Genome-based classification of infectious diseases > Parasitic infections (animals) > Infections caused by flat worms

Cross-references
- ICD-11: 1F71
- MeSH: D004169

References
- Scholz T et al. Update on the human broad tapeworm (genus diphyllobothrium), including clinical relevance. Clin Microbiol Rev 22:146-60, Table of Contents (2009) doi:10.1128/CMR.00033-08
- Dick TA et al. Diphyllobothriasis: update on human cases, foci, patterns and sources of human infections and future considerations. Southeast Asian J Trop Med Public Health 32 Suppl 2:59-76 (2001)
- Dupouy-Camet J and Peduzzi R. Current situation of human diphyllobothriasis in Europe. Euro Surveill 9:31-5 (2004)
